2 reactions in ModelSEED biochemistry, ordered through shared intermediates.

1. ATP:NAD+ 2'-phosphotransferase (rxn00077): ATP + NAD <=> NADP + ADP + H+. EC 2.7.1.23; dG'0 -2.0 +/- 0.0 kcal/mol (openTECR)
2. TRANS-RXN0-277.cp (rxn27378): NADH [inside] + NADP [inside] + H+ [outside] <=> NAD [inside] + NADPH [inside] + H+ [inside]. EC 1.6.1.2, 7.1.1.1; dG'0 -0.0 +/- 0.1 kcal/mol (eQuilibrator)

The MetaCyc pathway above is NAD phosphorylation and transhydrogenation.
Classes: NAD Metabolism; Cofactor, Prosthetic Group, Electron Carrier, and Vitamin Biosynthesis
Contained in: NAD phosphorylation and dephosphorylation